Pathway figure: Comparison of cAMP-PKA and MAPK signaling cascades in C
Paper: Regulatory Circuitry Governing Fungal Development, Drug Resistance, and Disease. Rebecca S. Shapiro, et al. Microbiol Mol Biol Rev. 2011 Jun;75(2):213-267. PMC3122626, F8
Candidate Homo sapiens genes, from OCR of the figure and alias matching: NRG2, GPR4, RASA2, NRG4, NRG1, RASA1, GPHA2, NRG3, PRKAR2A, PRKAR2B, PRKACB, PRKAR1B, RASA3, PRKACA, PRKAR1A, MAT2A, TMEM54, TPK1, FGFR3, PROKR1, STK24, PRKACG

Caption: Comparison of cAMP-PKA and MAPK signaling cascades in C. albicans, C. neoformans, and A. fumigatus. The cAMP-PKA signaling cascade and MAPK cascade represent two key morphogenetic signaling pathways conserved in these species. The MAPK signaling cascades modulating morphogenesis in A. fumigatus (the HOG-MAPK pathway and cell wall integrity MAPK pathway) are distinct from the MAPK module depicted in this figure. (Top) The cAMP-PKA pathway. (Bottom) The MAPK cascade. Corresponding colors between pathways indicate orthologous proteins between the species. Gray arrows indicate that links between certain factors in this pathway have not yet been established.
